Pathway figure: Two distinct pathways for essential metabolic precursors for isoprenoid biosynthesis
Paper: Two distinct pathways for essential metabolic precursors for isoprenoid biosynthesis. Tomohisa KUZUYAMA, et al. Proc Jpn Acad Ser B Phys Biol Sci. 2012 Mar 9;88(3):41-52. PMC3365244, F2

Caption: MEP pathway for IPP and DMAPP biosynthesis.
